A human disease entry

Genes:
- (RTSC1) WASHC5 (WASH complex subunit 5)
- (RTSC2) CCDC22 (CCC complex scaffolding subunit CCDC22)
- (RTSC3) VPS35L (VPS35 endosomal protein sorting factor like)
- (RTSC4) DPYSL5 (dihydropyrimidinase like 5)

This disease is 3C syndrome.
KEGG disease H01568
Also called: Ritscher-Schinzel syndrome; Craniocerebellocardiac dysplasia
Category: Congenital malformation

The 3C syndrome, also known as Ritscher-Schinzel syndrome, is a rare, presumably autosomal recessive syndrome characterized by craniofacial, cerebellar, and cardiac anomalies. Cardiac manifestations include ventricular septal defect, atrial septal defect, tetralogy of Fallot, double outlet right ventricle, hypoplastic left heart, aortic stenosis, pulmonic stenosis, and other valvular anomalies. Central nervous system anomalies include Dandy-Walker malformation, cerebellar vermis hypoplasia, and enlargement of the cisterna magna. Craniofacial abnormalities seen are cleft palate, ocular coloboma, prominent occiput, low-set ears, hypertelorism, down-slanting palpebral fissures, depressed nasal bridge, and micrognathia. The phenotypic manifestations can vary and cardiac and cerebellar manifestations are not always present. A recent study identified homozygous sequence variants affecting the KIAA0196 gene, which encodes the WASH (Wiskott-Aldrich Syndrome Protein and SCAR Homolog) complex protein strumpellin as causal to a form of 3C syndrome. Another study showed that a missense variant in CCDC22 is associated with a form of X-linked intellectual disability with features of 3C syndrome.

Classification:
- Human diseases in ICD-11 classification > 20 Developmental anomalies > Multiple developmental anomalies or syndromes > LD2F  Syndromes with multiple structural anomalies, without predominant body system involvement

Cross-references:
- ICD-11: LD2F.1Y
- MeSH: C535313
- OMIM: 220210 300963 619135 619435

References:
- Leonardi ML et al. Ritscher-Schinzel cranio-cerebello-cardiac (3C) syndrome: report of four new cases and review. Am J Med Genet 102:237-42 (2001) doi:10.1002/ajmg.1449
- Elliott AM et al. A novel mutation in KIAA0196: identification of a gene involved in Ritscher-Schinzel/3C syndrome in a First Nations cohort. J Med Genet 50:819-22 (2013) PMID:24065355 [WASHC5]
- Kolanczyk M et al. Missense variant in CCDC22 causes X-linked recessive intellectual disability with features of Ritscher-Schinzel/3C syndrome. Eur J Hum Genet 23:633-8 (2015) PMID:24916641 [CCDC22]
- Kato K et al. Biallelic VPS35L pathogenic variants cause 3C/Ritscher-Schinzel-like syndrome through dysfunction of retriever complex. J Med Genet 57:245-253 (2020) PMID:31712251 [VPS35L]
- Jeanne M et al. Missense variants in DPYSL5 cause a neurodevelopmental disorder with corpus callosum agenesis and cerebellar abnormalities. Am J Hum Genet 108:951-961 (2021) PMID:33894126 [DPYSL5]
